Furosemide
Mus musculus, Comparative Toxicogenomics Database, MeSH D005665

Furosemide results in increased expression of mRNA:
- Calb1, Trpv5, Trpv6 (PMID 17652376)
- Ddit3, Hmox1, Mt1 (PMID 24813929)
- REN (PMID 15976003)

Furosemide results in increased expression of protein:
- Calb1, Trpv5 (PMID 17652376)
- Fos (PMID 15528393)
- REN (PMID 15976003)

Furosemide results in decreased activity of protein:
- Slc22a6, Slc22a8 (PMID 18216144)
- Slc12a1 (PMID 11249848)
- Slc12a7 (PMID 10913127)

Furosemide results in increased localization of protein:
- Nfe2l2 (PMID 18078705)

Furosemide affects the expression of mRNA:
- S100g (PMID 17652376)

Interactions in context:
- ABCC4 protein results in increased export of Furosemide (PMID 17135398)
- BMAL1 gene mutant form results in decreased secretion of Furosemide (PMID 27056296)
- Losartan inhibits the reaction [Furosemide results in increased expression of FOS protein] (PMID 15528393)
- NFE2L2 protein results in decreased susceptibility to Furosemide (PMID 24813929)
- PTGER4 protein affects the reaction [Furosemide results in increased expression of REN mRNA] (PMID 15976003)
- PTGER4 protein affects the reaction [Furosemide results in increased expression of REN protein] (PMID 15976003)
- SLC22A6 protein results in increased secretion of Furosemide (PMID 18216144)
- SLC22A8 protein results in increased secretion of Furosemide (PMID 18216144)

Effects on cell and tissue processes:
- Furosemide results in increased positive regulation of urine volume, in Urine (PMID 27231154)
